Organism: Saccharomyces cerevisiae S288C
Source: Gene Ontology annotations (SGD)

Repressed targets (1):
- RAD51 (S000000897), recombinase RAD51: target of enzyme inhibitor activity, mutant phenotype, PMID 27483004

Protein: HED1
Regulator gene: S000113613, Hed1p
